MiRNAs in EMT regulation via TGFB signaling pathway in pancreatic tumor cells
MicroRNAs as the critical regulators of epithelial mesenchymal transition in pancreatic tumor cells. Faezeh Tolue Ghasaban, et al. Heliyon. 2024 May 15;10(9). PMC11079401, F2

Role of miRNAs in EMT regulation via TGFβ signaling pathway in pancreatic tumor cells. (Created with BioRender.com)

Candidate Homo sapiens genes, from OCR of the figure and alias matching: NRP1, LINC00462, SMAD7, SMURF2, SMAD2, SMAD3, RAF1, SMAD4, MIR124-3, MIR1243, RHOA, DUSP2
